Probable fimbrial chaperone protein ElfD (elfD, b0939, UniProt P75856)

Organism: Escherichia coli K-12 MG1655
General function: pilus organization
Specific function: Part of the elfADCG-ycbUVF fimbrial operon, which promotes adhesion of bacteria to different abiotic surfaces. Could be required for the biogenesis of the ElfA fimbriae.

Gene Ontology
Function: cell wall organization; chaperone-mediated protein folding; outer membrane-bounded periplasmic space; pilus organization; protein binding involved in protein folding